Onecut2 (MGI:MGI:1891408)
Organism: Mus musculus
Type: Gene Ontology causal activity model

Annotated activities:
- Onecut2 has DNA-binding transcription factor activity; input Neurog3 [PMID 17400205]
- Onecut2 has RNA polymerase II cis-regulatory region sequence-specific DNA binding; input Foxa2 [PMID 11944891]
- Onecut2 has RNA polymerase II cis-regulatory region sequence-specific DNA binding; input Ttr [PMID 11944891]
- Onecut2 has RNA polymerase II cis-regulatory region sequence-specific DNA binding; input Pdx1 [PMID 11944891]
- Onecut2 has RNA polymerase II cis-regulatory region sequence-specific DNA binding; input Gck [PMID 11944891]
- Onecut2 has RNA polymerase II cis-regulatory region sequence-specific DNA binding; input Mitf [PMID 11944891]
- Onecut2 acts causally upstream of or within cilium assembly (occurs in ciliated epithelial cell; occurs in ventral pancreatic duct) [PMID 16472605]
- Onecut2 acts causally upstream of or within epithelial cell development (occurs in ventral pancreatic duct; results in development of ciliated epithelial cell) [PMID 16472605]
- Onecut2 acts causally upstream of or within endocrine pancreas development (results in development of pancreas) [PMID 17400205]
- Onecut2 acts causally upstream of or within positive regulation of cell migration [PMID 17936262]
- Onecut2 acts causally upstream of or within cell fate commitment (occurs in hepatic duct) [PMID 16103213]
- Onecut2 acts causally upstream of or within peripheral nervous system neuron development (occurs in trigeminal nerve; results in development of peripheral nervous system neuron) [PMID 17698011]
- Onecut2 acts causally upstream of or within epithelial cell development (occurs in dorsal pancreatic duct of pancreas tail; results in development of ciliated epithelial cell) [PMID 16472605]
- Onecut2 acts causally upstream of or within liver development (results in development of liver) [PMID 17936262]
- Onecut2 acts causally upstream of or within peripheral nervous system neuron development (occurs in vibrissa; results in development of peripheral nervous system neuron) [PMID 17698011]
- Onecut2 acts causally upstream of or within positive regulation of transcription by RNA polymerase II (input Neurog3) [PMID 17400205]
- Onecut2 acts causally upstream of or within cilium assembly (occurs in dorsal pancreatic duct of pancreas body; occurs in ciliated epithelial cell) [PMID 16472605]
- Onecut2 acts causally upstream of or within anatomical structure morphogenesis [PMID 16103213]
- Onecut2 acts causally upstream of or within regulation of cell-matrix adhesion [PMID 17936262]
- Onecut2 acts causally upstream of or within cilium assembly (occurs in dorsal pancreatic duct of pancreas tail; occurs in ciliated epithelial cell) [PMID 16472605]
- Onecut2 acts causally upstream of or within pancreas development (results in development of body of pancreas) [PMID 17400205]
- Onecut2 acts causally upstream of or within negative regulation of transforming growth factor beta receptor signaling pathway [PMID 16103213]
- Onecut2 acts causally upstream of or within epithelial cell development (occurs in dorsal pancreatic duct of pancreas body; results in development of ciliated epithelial cell) [PMID 16472605]
- Onecut2 acts causally upstream of or within liver development (results in development of septum transversum hepatic component) [PMID 17936262]
- Onecut2 acts causally upstream of or within pancreas development (results in development of head of pancreas) [PMID 17400205]
Other statements:
- Onecut2 (located in nucleus) [PMID 17400205]